Curated chemical-gene interactions, Comparative Toxicogenomics Database
Organism: Pan troglodytes

Interactions in context:
- the compound inhibits the reaction [CYP3A4 protein results in increased oxidation of 7-benzyloxy-4-trifluoromethylcoumarin] (PMID 19299527)

Compound: Miconazole (MeSH D008825)
